MNXR135947: Phospholipase A1 (phosphatidate, n-C18:1) (periplasm)

Reaction: 2-octadec-11-enoyl-sn-glycerol 3-phosphate + octadecenoate = 1,2-dioctadec-11-enoyl-sn-glycerol 3-phosphate + H2O
Not balanced or not checked.
Compounds:
- 2-octadec-11-enoyl-sn-glycerol 3-phosphate (MNXM5480; biggM:2odec11eg3p)
- octadecenoate (MNXM65309; chebi:78049), CO2*, charge -1, SMILES [*]C(=O)[O-]
- 1,2-dioctadec-11-enoyl-sn-glycerol 3-phosphate (MNXM90511; biggM:pa181), C39H72O8P, charge -1, SMILES CCCCCCC=CCCCCCCCCCC(=O)OCC(COP(=O)([O-])O)OC(=O)CCCCCCCCCC=CCCCCCC
- H2O (WATER; mnx:WATER), H2O, charge 0, SMILES [H]O[H]
EC numbers: 3.1.1.32 (phospholipase A1)

The same reaction in each source database:
- ModelSEED rxn09129 (Phospholipase A1 (phosphatidate, n-C18:1) (periplasm); PLIPA1A181pp; Phospholipase A1 (phosphatidate, n-C18:1)): H2O + 1,2-dioctadec-11-enoyl-sn-glycerol 3-phosphate = H+ + octadecenoate + 2-octadec-11-enoyl-sn-glycerol 3-phosphate
